# PlexinC1-SEMA7A complex

Organism: Homo sapiens
Source: CORUM
Cell line: COS cells
Purification: imaging technique
Reference: PMID 10520995

Human is used as reference organism.

Subunits (2):
- PLXNC1 (plexin C1): Plexin-C1
- SEMA7A (semaphorin 7A (JohnMiltonHagen blood group)): Semaphorin-7A

Functions: signaling; neuron projection development
